Hypothalamic actions of manganese (Mn) in the control of prepubertal luteinizing hormone- releasing hormone (LHRH) in the rat
Influences of Manganese on Pubertal Development. William L. Dees, et al. J Endocrinol. ;235(1):R33-R42. PMC5675006, Figure 10

Hypothalamic actions of manganese (Mn) in the control of prepubertal luteinizing hormone- releasing hormone (LHRH) in the rat. Note that in the POA/RHA region, Mn induces IGF-1 secretion from neurons and glia to stimulate KP synthesis. Once released, KP binds its GPR54 receptors on LHRH neurons causing increased neuronal activity. LHRH neuronal dendrites travel caudally into the MBH where they release the peptide from their terminals directly into the hypophyseal portal vessels within the median eminence. In addition, Mn also acts downstream within the MBH to facilitate LHRH release from the nerve terminals by directly activating the sGC/cGMP/PKG pathway. POA/RHA, preoptic area/rostral hypothalamic area; IGF1, insulin like growth factor 1; GPR54, G protein receptor 54; KP, kisspeptin; MBH, medial basal hypothalamus, sGC, soluble guanosine cyclase; cGMP, cyclic guanosine monophosphate; PKG, protein kinase G.

Candidate Homo sapiens genes, from OCR of the figure and alias matching: GNRH1, DHX9, KISS1R, IGF1
